GABRA5 (Homo sapiens): relations recorded in Comparative Toxicogenomics Database
Pathway Commons computed the links between genes from records about chemicals. Many just mean that two genes share a chemical or a treatment in the cited papers.

GABRA5 changes the state of GABRB2 [PMID 10987858]; GABRG2 [PMID 10987858].
GABRA5 has its expression controlled by NOG [PMID 27188386].
GABRA5 is affected by 17beta-estradiol [PMID 16000229]; 2,3,7,8-tetrachlorodibenzodioxine [PMID 21296121]; 2-palmitoylglycerol [PMID 37199045]; 4,4'-sulfonyldiphenol [PMID 31601247]; N(alpha)-methyl-L-tryptophan [PMID 31054353]; acrylamide [PMID 32763439]; benzo[a]pyrene [PMID 27901495]; bisphenol A [PMID 25181051, 27685785, 31601247, 32156529, 37581432]; carbamazepine [PMID 25979313]; copper(II) sulfate [PMID 19549813]; dorsomorphin [PMID 27188386]; entinostat [PMID 26272509, 27188386]; folic acid [PMID 21867686, 25629700]; formaldehyde [PMID 23649840]; fulvestrant [PMID 31601247]; mercury dibromide [PMID 26272509, 27188386]; methotrexate [PMID 24449571]; p-chloromercuribenzoic acid [PMID 26272509, 27188386]; paracetamol [PMID 26690555]; phenylmercury acetate [PMID 26272509, 27188386]; progesterone [PMID 16000229]; silicon dioxide [PMID 25895662]; sodium arsenite [PMID 28589171]; trichostatin A [PMID 24935251]; valproic acid [PMID 17963808, 23179753, 24383497, 25979313, 26272509, 27188386 and 2 more].